Nucleotide Metabolism
Nucleotide Metabolism. Navdeep S. Chandel. Cold Spring Harb Perspect Biol. 2021 Jul;13(7):a040592. PMC8247561, F4

The purine synthesis pathway. The purine ring is built on the ribose sugar 5-phosphoribosyl-1-pyrophosphate (PRPP) as the base. Purine nucleotides synthesis begins with PRPP, which, through a series of reactions, generates the nucleotide, inosine 5′-monophosphate (IMP). (Adapted from .)
